Caption: Glycosylation of MeSA negatively regulates plant systemic defense. At the site of primary infection (local tissue), the salicylic acid (SA) pathway is activated and SA (blue spheres) and MeSA (red spheres) levels increase. As a mobile signal, MeSA reaches the systemic tissue, where it is converted to salicylic acid. UGT71C3 is up-regulated in response to the pathogen and MeSA accumulation, and in turn accelerates the glycosylation of MeSA. The Glc conjugates of MeSA glucoside (MeSA-glc [dark purple spheres]) are not active or mobile and affect the steady-state levels of free SA. Any MeSA that reaches the systemic tissue is further glycosylated by UGT71C3, thus preventing the accumulation of MeSA and competing with methyl esterase (MSE), which ensures its subsequent demethylation to form SA. The homeostasis of MeSA and SA is thus disrupted and the SA-dependent gene expression is attenuated, leading to defective defense. The reactions in the systemic tissue simulate a scenario where UGT71C3 acts as a defense switch-off strategy. The chemical structures and bioactive status are given for all three metabolites. BSMT1, Benzoic acid/salicylic acid carboxyl methyltransferase1. Adapted from , figure 9.
Paper: Keep Sugar Away to Stay Active: Glycosylation of Methyl Salicylate Shuts Down Systemic Signaling. Amna Mhamdi. Plant Physiol. 2019 Aug;180(4):1784-1785. PMC6670091, Figure 1
Pathway figure: Glycosylation of MeSA negatively regulates plant systemic defense
